iJB785: Nitrogen metabolism
Organism: Synechococcus elongatus PCC 7942
4 reactions and 3 genes.

reaction | equation | compartment | EC | gene rule | PMID
CYNL: Cyanate lyase | Cyanate + H+ + Bicarbonate -> Carbamate + CO2 | cytosol | - | SYNPCC7942_RS10665 | -
CBMD: Carbamate deaminase | Carbamate + 2 H+ -> CO2 + Ammonium | cytosol | 4.2.1.104, 3.5.1.110 | - | -
NTRARf2: Nitrite reductase (ferredoxin) | 2 Reduced ferredoxin + 2 H+ + Nitrate -> 2 Oxidized ferredoxin + H2O + Nitrite | cytosol | - | SYNPCC7942_RS06330 | -
NTRIRfx: Nitrite reductase (ferredoxin) | 6 Reduced ferredoxin + 8 H+ + Nitrite -> 6 Oxidized ferredoxin + 2 H2O + Ammonium | cytosol | - | nirA | -